Enzyme: (+)-corvol ether B synthase
EC 4.2.3.163
Class: Lyases > Carbon-oxygen lyases > Acting on phosphates
Systematic name: (2E,6E)-farnesyl-diphosphate diphosphate-lyase [cyclizing, (+)-corvol ether B-forming]

[Reaction]
(2E,6E)-farnesyl diphosphate + H2O = (+)-corvol ether B + diphosphate

[Reactions in KEGG]
trans,trans-Farnesyl diphosphate + H2O <=> (+)-Corvol ether B + Diphosphate (R11828)

[Substrates]
(2E,6E)-farnesyl diphosphate; H2O

[Products]
(+)-corvol ether B; diphosphate

[Comment]
The enzyme, which forms the sesquiterpene (+)-corvol ether B, has been reported from the bacterium Kitasatospora setae.

[Orthologs]
(+)-corvol ether B/A synthase (K23023)

[History]
EC 4.2.3.163 created 2017

[References]
Rabe P et al. Structures and Biosynthesis of Corvol Ethers--Sesquiterpenes from the Actinomycete Kitasatospora setae. Angew Chem Int Ed Engl 54:6041-5 (2015) PMID:25809275
Rabe P et al. Experimental and Theoretical Studies on Corvol Ether Biosynthesis. Chembiochem 17:146-9 (2016) PMID:26635093
Rinkel J et al. Lessons from 1,3-Hydride Shifts in Sesquiterpene Cyclizations. Angew Chem Int Ed Engl 55:13593-13596 (2016) PMID:27666571
